Reaction: DNA-Holder (MNXM511577) + nucleoside 5'-phosphate (MNXM737906) = RNA-DNA-hybrids (MNXM741355) + H2O (WATER)
Not balanced or not checked.

The same reaction in each source database:
- ModelSEED: H2O + RNA-DNA-hybrids = DNA-Holder + Nucleoside-Monophosphates

Names: hybridase; 3.1.26.4-RXN.c; RNA*DNA hybrid ribonucleotidohydrolase; RNase H; calf thymus ribonuclease H; endoribonuclease H (calf thymus); hybrid nuclease; hybrid ribonuclease; hybridase (ribonuclease H); ribonuclease H
EC numbers: 3.1.26.4 (ribonuclease H)
Source identifiers: ModelSEED rxn17833
MetaNetX MNXR174270
